MALE PSEUDOHERMAPHRODITISM: DEFICIENCY OF TESTICULAR 17,20-DESMOLASE
Organism: Homo sapiens
Source: DisGeNet, disease

Members (2):
- AKR1C2, AKR1C4